MNXR167918: reaction in the MetaNetX namespace

Reaction: tetradecanoyl-CoA (MNXM1104283) + 1-O-hexadecyl-2-acetyl-sn-glycerol (MNXM145538) = 1-O-hexadecyl-2-acetyl-3-tetradecanoyl-sn-glycerol (MNXM146841) + CoA (MNXM727276)
Mass and charge balanced.
Compounds:
- tetradecanoyl-CoA (MNXM1104283; chebi:57385), C35H58N7O17P3S, charge -4, SMILES CCCCCCCCCCCCCC(=O)SCCNC(=O)CCNC(=O)[C@H](O)C(C)(C)COP(=O)([O-])OP(=O)([O-])OC[C@H]1O[C@@H](N2C=NC3=C2N=CN=C3N)[C@H](O)[C@@H]1OP(=O)([O-])[O-]
- 1-O-hexadecyl-2-acetyl-sn-glycerol (MNXM145538; chebi:75936), C21H42O4, charge 0, SMILES CCCCCCCCCCCCCCCCOC[C@H](CO)OC(C)=O
- 1-O-hexadecyl-2-acetyl-3-tetradecanoyl-sn-glycerol (MNXM146841; chebi:77678), C35H68O5, charge 0, SMILES CCCCCCCCCCCCCCCCOC[C@H](COC(=O)CCCCCCCCCCCCC)OC(C)=O
- CoA (MNXM727276; chebi:57287), C21H32N7O16P3S, charge -4, SMILES CC(C)(COP(=O)([O-])OP(=O)([O-])OC[C@H]1O[C@@H](N2C=NC3=C2N=CN=C3N)[C@H](O)[C@@H]1OP(=O)([O-])[O-])[C@@H](O)C(=O)NCCC(=O)NCCS

The same reaction in each source database:
- Rhea 41027: 1-O-hexadecyl-2-acetyl-sn-glycerol + tetradecanoyl-CoA = 1-O-hexadecyl-2-acetyl-3-tetradecanoyl-sn-glycerol + CoA
